3,6,8-trimethyl-2-oxo-4-hydroxy-4-carboxy-5-ureidoimidazoline (cpd32616) in ModelSEED biochemistry

formula C8H11N4O5, charge -1, mass 243.199; SMILES CNC(=O)N(C)C1=NC(=O)N(C)C1(O)C(=O)[O-]; InChIKey OIAYIBAMKXMHFW-UHFFFAOYSA-M

MetaCyc CPD-16698

Formed in:
- H2O + 1,3,7-trimethyl-5-hydroxyisourate => H+ + 3,6,8-trimethyl-2-oxo-4-hydroxy-4-carboxy-5-ureidoimidazoline (rxn43653)
Consumed in:
- H+ + 3,6,8-trimethyl-2-oxo-4-hydroxy-4-carboxy-5-ureidoimidazoline => CO2 + S-(+)-3,6,8-trimethylallantoin (rxn42913)
- H+ + 3,6,8-trimethyl-2-oxo-4-hydroxy-4-carboxy-5-ureidoimidazoline => CO2 + 3,6,8-Trimethylallantoin (rxn45249)